Text mining of the figure suggests these Homo sapiens genes: CTNNB1, LRP6, LRP5, GSK3B, BNIP3, TFEB

Caption: Signaling pathways that regulate mitophagy in diabetic cardiomyopathy. (A) When cardiomyocytes are depleted of energy, mTORC1 dissociates from the ULK1 kinase complex, ULK1 autophosphorylation increases, and this kinase phosphorylates Atg13 and FIP200. In addition, ULK1 is phosphorylated by AMPK, which induces autophagy. (B) When insulin binds to the insulin receptor, an IRS is recruited, which permits the docking of PI3K and the consequent activation of Akt, resulting in greater transcription of FOXO and the upregulation of autophagy. (C) Wnt inhibition prevents its binding to FZD, resulting in the phosphorylation of β-catenin by GSK3β, which leads to increases in the ubiquitination and degradation of β-catenin, thereby reducing its nuclear translocation and activating autophagy. (D1) High glucose and FFA concentrations cause mitochondrial damage and a reduction in mitochondrial membrane potential. The degradation of PINK is reduced, resulting in the recruitment of parkin to the damaged mitochondria and the ubiquitination of mitochondrial membrane proteins. This process is recognized by P62, which binds to LC3. As a result, the damaged mitochondria are anchored to the autophagic vesicle membrane, which initiates mitophagy. (D2) In addition to the PINK/parkin pathway, the direct binding of FUNDC1 and BNIP3/NIX proteins to LC3 on the mitochondrial membrane also initiates mitophagy. (E) By binding to FZD5, Sfrp2 activates calcineurin to dephosphorylate TFEB. This causes greater nuclear translocation of TFEB, resulting in the transcription of autophagy genes and an increase in lysosomal activity, which promotes the formation and degradation of the autophagosome.
Paper: Mitophagy in Diabetic Cardiomyopathy: Roles and Mechanisms. Haoxiao Zheng, et al. Front Cell Dev Biol. 2021;9:750382. PMC8503602, F3
Pathway figure: Mitophagy in Diabetic Cardiomyopathy: Roles and Mechanisms
